Transcriptional activation by YKI

Organism: Drosophila melanogaster
Source: Reactome R-DME-390193

Parent pathway: DS ligand not bound to FT receptor

Spatzle (SPZ) dimer binding leads to Toll (TL) receptor homodimerisation and activation.
Evidence (PubMed): 17318211

Steps in order:

(1) YKI transports from the cytosol to the nucleus
The transcription factor Yorkie (YKI) translocates from the cytosol to the nucleus.
YKI [cytosol] → YKI [nucleoplasm]
Evidence (PubMed): 18258486, 18256197, 17889654, 18313299, 18258485
Leads to: step 3, step 2

(2) YKI binds to HTH and TSH and activates transcription
Yorkie (YKI) binds to the DNA-binding transcription factor, Homothorax (HTH). HTH in conjunction with the DNA-binding transcription factor, Teashirt (TSH) regulate the YKI target gene for the microRNA bantam (ban). HTH and YKI are both bound to the same region of the bantam locus in eye discs. This suggests that YKI, HTH, and TSH form a DNA-binding complex which activates transcription for the bantam target gene.
HTH + YKI + TSH → HTH:YKI:TSH
Takes place in: nucleoplasm
Where:
  HTH:YKI:TSH = complex of HTH, YKI, TSH
Evidence (PubMed): 19762509

(3) YKI binds to SD and activates transcription
The transcriptional factor Yorkie (YKI) forms a transcriptional activation complex for its target genes with Scalloped (SD).
SD + YKI → YKI:SD
Takes place in: nucleoplasm
Where:
  YKI:SD = complex of SD, YKI
Evidence (PubMed): 18258486, 18258485

Members (4): hth, sd, tsh, yki